Pyruvate fermentation to lactate in Chloroherpeton thalassium (strain ATCC 35110 / GB-78)

Class: Fermentation

Sub-pathway: (S)-lactate from pyruvate
Step 1 of 1: L-lactate dehydrogenase, gene ldh (Ctha_2381), UniProt B3QX21, EC 1.1.1.27
  (S)-lactate + NAD(+) = pyruvate + NADH + H(+) [RHEA:23444]
  Regulation: Allosterically activated by fructose 1,6-bisphosphate (FBP).
  Location: Cytoplasm
  Evidence for the pathway: by sequence model
